Reaction: 2 3CLpro <-> 3CLpro-dimer (SABIO-RK)

SARS coronavirus: SARS coronavirus main proteinase (EC 3.4.22.69), 1a (P0C6U8), rep (P0C6X7). Source: Mutation of Asn28 disrupts the dimerization and enzymatic activity of SARS 3CL(pro) (PMID 20420403).
  3CLpro => 3CLpro-dimer
SARS coronavirus: SARS coronavirus main proteinase (EC 3.4.22.69), 1a (P0C6U8), rep (P0C6X7). Source: Peptide aldehyde inhibitors challenge the substrate specificity of the SARS- coronavirus main protease (PMID 21854807).
  3CLpro => 3CLpro-dimer
  values for wildtype Mpro (aa 3241-3546), pH 7.3: kcat/Km(3CLpro-dimer) 7863 M^-1 s^-1
SARS coronavirus: SARS coronavirus main proteinase (EC 3.4.22.69), 1a (P0C6U8), rep (P0C6X7). Source: Dynamically-driven enhancement of the catalytic machinery of the SARS 3C-like protease by the S284-T285-I286/A mutations on the extra domain (PMID 25036652).
  3CLpro => 3CLpro-dimer
SARS coronavirus: SARS coronavirus main proteinase (EC 3.4.22.69), rep (P0C6X7), 1a (P0C6U8). Source: Correlation between dissociation and catalysis of SARS-CoV main protease (PMID 18275836).
  3CLpro => 3CLpro-dimer
SARS coronavirus: SARS coronavirus main proteinase (EC 3.4.22.69), rep (P0C6X7), 1a (P0C6U8), 1a (P0C6U8), rep (P0C6X7). Source: Long-range cooperative interactions modulate dimerization in SARS 3CLpro (PMID 17154528).
  3CLpro => 3CLpro-dimer